# Aspidofractine
KEGG compound C09040

## Properties
  Formula: C22H26N2O3
  Exact mass: 366.1943
  Mol weight: 366.4534

## Classification
  Phytochemical compounds > Alkaloids > Alkaloids derived from tryptophan and anthranilic acid > Indole alkaloids

## Cross-references
  CAS: 2348-67-6
  PubChem: 11232
  ChEBI: 2887
  3DMET: B02634
  NIKKAJI: J39.328B
